MNXR145058: Glu-tRNA(Gln):L-glutamine amido-ligase(ADP-forming)

Reaction: L-glutamine + ATP + Glu-tRNA(Gln) = ADP + L-glutamate + Gln-tRNA(Gln) + phosphate
Not balanced or not checked.
Compounds:
- L-glutamine (MNXM37; chebi:58359), C5H10N2O3, charge 0, SMILES NC(=O)CC[C@H]([NH3+])C(=O)[O-]
- ATP (MNXM3; chebi:30616), C10H12N5O13P3, charge -4, SMILES NC1=NC=NC2=C1N=CN2[C@@H]1O[C@H](COP(=O)([O-])OP(=O)([O-])OP(=O)([O-])[O-])[C@@H](O)[C@H]1O
- Glu-tRNA(Gln) (MNXM731038; seedM:cpd12828), C33H41N12O27P4*, charge -4, SMILES [*]OP(=O)([O-])OC[C@H]1O[C@@H](N2C=CC(N)=NC2=O)[C@H](O)[C@@H]1OP(=O)([O-])OC[C@H]1O[C@@H](N2C=CC(N)=NC2=O)[C@H](O)[C@@H]1OP(=O)([O-])OC[C@H]1O[C@@H](N2C=NC3=C(N)N=CN=C32)[C@H](OC(=O)[C@@H]([NH3+])CCC(=O)OP(=O)([O-])[O-])[C@@H]1O
- ADP (MNXM40333; chebi:456216), C10H12N5O10P2, charge -3, SMILES NC1=NC=NC2=C1N=CN2[C@@H]1O[C@H](COP(=O)([O-])OP(=O)([O-])[O-])[C@@H](O)[C@H]1O
- L-glutamate (MNXM741173; chebi:29985), C5H8NO4, charge -1, SMILES [NH3+][C@@H](CCC(=O)[O-])C(=O)[O-]
- Gln-tRNA(Gln) (MNXM741207; seedM:cpd12060)
- phosphate (MNXM9; chebi:43474), HO4P, charge -2, SMILES [H]OP(=O)([O-])[O-]
EC numbers: 6.3.5.7 (glutaminyl-tRNA synthase (glutamine-hydrolyzing))

The same reaction in each source database:
- ModelSEED rxn06520 (Glu-tRNA(Gln):L-glutamine amido-ligase(ADP-forming); rbs_398): ADP + Phosphate + L-Glutamate + Gln-tRNA(Gln) = ATP + L-Glutamine + Glu-tRNA(Gln)
